acetoacetyl CoA
Homo sapiens, Comparative Toxicogenomics Database, MeSH C010667

Acetoacetyl CoA binds to protein:
- HSD17B2 (PMID 25526675)
